A lipid-related gene of Danio rerio (LIPID MAPS Proteome Database).

Similarity: Belongs to the annexin family.
Similarity: Contains 4 annexin repeats.
Similarity: Contains annexin repeats.
GO function: calcium-dependent phospholipid binding (IEA); calcium ion binding (IEA)
Domains: Annexin; Annexin repeat, conserved site; Annexin, type XI; AnnexinVII; Annexin_repeat

Name of this entry: anxa11b, annexin A11b (Danio rerio).